A KEGG ortholog group

Pathways:
* Exopolysaccharide biosynthesis (map00543)
* Biofilm formation - Pseudomonas aeruginosa (map02025)

This ortholog is polysaccharide biosynthesis protein PslF.
KEGG ortholog K20999
Symbol: pslF

Genes in model organisms:
* Pseudomonas aeruginosa PAO1: pslF
